MNXR184583: reaction in the MetaNetX namespace

Reaction: (2E,6E)-farnesyl diphosphate (MNXM1363833) + 2 H(+) (MNXM1) + 2 Reduced-ferredoxins (MNXM681091) + O2 (MNXM735438) = (2E,6E)-omega-hydroxy-farnesyl diphosphate (MNXM146677) + 2 Oxidized-ferredoxins (MNXM588581) + H2O (WATER)
Mass and charge balanced.
Compounds:
- (2E,6E)-farnesyl diphosphate (MNXM1363833; chebi:175763), C15H25O7P2, charge -3, SMILES CC(C)=CCC/C(C)=C/CC/C(C)=C/COP(=O)([O-])OP(=O)([O-])[O-]
- H(+) (MNXM1; mnx:PROTON), H, charge 1, SMILES [H+]
- Reduced-ferredoxins (MNXM681091; seedM:cpd28082), Fe2S2*8, charge 5, SMILES [*][*][Fe+2]1([*][*])S[Fe+3]([*][*])([*][*])S1
- O2 (MNXM735438; chebi:15379), O2, charge 0, SMILES O=O
- (2E,6E)-omega-hydroxy-farnesyl diphosphate (MNXM146677; chebi:83958), C15H25O8P2, charge -3, SMILES C/C(=C\CC/C(C)=C/CC/C(C)=C/COP(=O)([O-])OP(=O)([O-])[O-])CO
- Oxidized-ferredoxins (MNXM588581; seedM:cpd27757), Fe2S2*8, charge 6, SMILES [*][*][Fe+3]1([*][*])S[Fe+3]([*][*])([*][*])S1
- H2O (WATER; mnx:WATER), H2O, charge 0, SMILES [H]O[H]

The same reaction in each source database:
- ModelSEED rxn42392: O2 + 2 H+ + Farnesyldiphosphate + 2 Reduced-ferredoxins = H2O + 2 Oxidized-ferredoxins + (2E,6E,10E)-12-hydroxy-3,7,11-trimethyldodeca-2,6,10-trien-1-yl phosphonatooxyphosphonate
